An integrated view of therapeutic strategies targeting the transcriptional network and signaling pathways promoting neuronal mitochondrial biogenesis
Mitochondrial Biogenesis: A Therapeutic Target for Neurodevelopmental Disorders and Neurodegenerative Diseases. Martine Uittenbogaard, et al. Curr Pharm Des. ;20(35):5574-5593. PMC4823001, Fig. 2

An integrated view of therapeutic strategies targeting the transcriptional network and signaling pathways promoting neuronal mitochondrial biogenesis. Diagrammed are the anterograde and retrograde signaling crosstalks between the nucleus (blue) and mitochondria (orange). The OXPHOS system is depicted with green circles, while wild type and mutated mtDNA molecules are illustrated with blue and red circles, respectively. The signaling and transcriptional cascades are limited to the PGC-1α-NRF-1-NRF-2 axis, given its important regulatory role for neuronal mitochondrial biogenesis. Pharmacological manipulations of key regulators for mitochondrial biogenesis and bioenergetics are illustrated in blue in the diagrammatic summary. PGC-1α expression can be pharmacologically enhanced by bezafibrate, an agonist of PPARα, which leads to increased expression of the NRF-1 and NRF-2 genes. In addition, PGC-1α directly stimulates the transcriptional activity of the NRF-1 and NRF-2 transcription factors via protein-protein interactions. Consequently, PGC-1α-mediated increased expression levels and activity of NRF-1 and NRF-2 lead to stimulation of gene expression relevant to mtDNA replication via the TFAM protein, OXPHOS activity (ETC), import of nuclear-encoded proteins, the mitochondrial translation machinery, and diverse mitochondrial and cellular metabolic pathways. The major retrograde signaling pathway is under the control of the AMP/ATP ratio, which augments upon decreased ATP levels. Increased AMP/ATP ratio activates AMPK, which subsequently phosphorylates the PGC-1α protein. In neuronal cells, activation of AMPK is also under the control of the LKB1 and CAMMKβ kinase. Phosphorylated PGC-1α migrates to the nucleus, where it stimulates the expression levels of the NRF-1 and NRF-2 genes as well as their transcriptional activities. In a neuronal context, AMPK activity can be modulated via several pharmacological means, such as AICAR, resveratrol, and metformin, which are depicted in blue in the diagrammatic summary. AMPK also influences the activity of the NAD+-dependent deacetylase SIRT1 via fatty acid oxidation (FAO), resulting in increased NAD+ levels. Subsequently, SIRT1 is activated via phosphorylation, which can occur independently of AMPK upon increase of the NAD+/NADH ratio. Isoflavones and the pharmacological agent SRT1720 also activate SIRT1, which in turn deacetylate PGC-1α, thereby linking the cellular metabolic status to a network of gene expression relevant for mitochondrial biogenesis.
